Pathway: L-valine biosynthesis
Organism: Staphylococcus aureus (strain bovine RF122 / ET3-1)

Class: Amino-acid biosynthesis

Sub-pathway: L-valine from pyruvate
Step 2 of 4: Ketol-acid reductoisomerase (NADP(+)), gene ilvC (SAB1941), UniProt Q2YUF3, EC 1.1.1.86
  (2R)-2,3-dihydroxy-3-methylbutanoate + NADP(+) = (2S)-2-acetolactate + NADPH + H(+) [RHEA:22068]
  (2R,3R)-2,3-dihydroxy-3-methylpentanoate + NADP(+) = (S)-2-ethyl-2-hydroxy-3-oxobutanoate + NADPH + H(+) [RHEA:13493]
  Cofactors: Mg(2+)
  Function: Involved in the biosynthesis of branched-chain amino acids (BCAA). Catalyzes an alkyl-migration followed by a ketol-acid reduction of (S)-2-acetolactate (S2AL) to yield (R)-2,3-dihydroxy-isovalerate. In the isomerase reaction, S2AL is rearranged via a Mg-dependent methyl migration to produce 3-hydroxy-3-methyl-2-ketobutyrate (HMKB). In the reductase reaction, this 2-ketoacid undergoes a metal-dependent reduction by NADPH to yield (R)-2,3-dihydroxy-isovalerate.
  Evidence for the pathway: by sequence model
Step 3 of 4: Dihydroxy-acid dehydratase, gene ilvD (SAB1938), UniProt Q2YUF6, EC 4.2.1.9
  (2R)-2,3-dihydroxy-3-methylbutanoate => 3-methyl-2-oxobutanoate + H2O [RHEA:24809]
  (2R,3R)-2,3-dihydroxy-3-methylpentanoate => (S)-3-methyl-2-oxopentanoate + H2O [RHEA:27694]
  Cofactors: [2Fe-2S] cluster, Mg(2+)
  Evidence for the pathway: by sequence model
